PPP2R5E (protein phosphatase 2, regulatory subunit B, epsilon isoform)
Signalling relations curated in SPIKE. Organism: Homo sapiens.

Member of: PP2A-R (family)
Interacts with: SGO2 (Y2H) [PMID 17145710]; ALK (Y2H) [PMID 17145710]; SMAD9 (Y2H) [PMID 15231748]; RACGAP1 (IP) [PMID 18201571]